Organism: Solibacter usitatus (strain Ellin6076)

Sub-pathway: sn-glycerol 3-phosphate from glycerol
Step 1 of 1: Glycerol kinase, gene glpK (Acid_5555), UniProt Q01V13, EC 2.7.1.30
  glycerol + ATP = sn-glycerol 3-phosphate + ADP + H(+) [RHEA:21644]
  Regulation: Inhibited by fructose 1,6-bisphosphate (FBP).
  Evidence for the pathway: by sequence model

Pathway: glycerol degradation via glycerol kinase pathway (polyol metabolism) in Solibacter usitatus (strain Ellin6076).
